OptFlux repository model iCM925: Citrate cycle (TCA cycle) /// Glyoxylate and dicarboxylate metabolism
Organism: an organism that the file does not name
1 reaction and 1 gene.

reaction | equation | compartment | EC | gene rule | PMID
ACONT: Aconitate hydratase | cit ⇌ icit | cytoplasm | 4.2.1.3 | Cbei_0070 | -